Pathway: pyridoxal 5'-phosphate salvage
Organism: Burkholderia orbicola (strain MC0-3)

Class: Cofactor metabolism

Sub-pathway: pyridoxal 5'-phosphate from pyridoxamine 5'-phosphate
Step 1 of 1: Pyridoxine/pyridoxamine 5'-phosphate oxidase, gene pdxH (Bcenmc03_2592), UniProt B1JXH8, EC 1.4.3.5
  pyridoxamine 5'-phosphate + O2 + H2O = pyridoxal 5'-phosphate + H2O2 + NH4(+) [RHEA:15817]
  pyridoxine 5'-phosphate + O2 = pyridoxal 5'-phosphate + H2O2 [RHEA:15149]
  Cofactors: FMN
  Function: Catalyzes the oxidation of either pyridoxine 5'-phosphate (PNP) or pyridoxamine 5'-phosphate (PMP) into pyridoxal 5'-phosphate (PLP).
  Evidence for the pathway: by sequence model

Sub-pathway: pyridoxal 5'-phosphate from pyridoxine 5'-phosphate
Step 1 of 1: Pyridoxine/pyridoxamine 5'-phosphate oxidase, gene pdxH (Bcenmc03_2592), UniProt B1JXH8, EC 1.4.3.5
  pyridoxamine 5'-phosphate + O2 + H2O = pyridoxal 5'-phosphate + H2O2 + NH4(+) [RHEA:15817]
  pyridoxine 5'-phosphate + O2 = pyridoxal 5'-phosphate + H2O2 [RHEA:15149]
  Cofactors: FMN
  Function: Catalyzes the oxidation of either pyridoxine 5'-phosphate (PNP) or pyridoxamine 5'-phosphate (PMP) into pyridoxal 5'-phosphate (PLP).
  Evidence for the pathway: by sequence model
